Ligand: Desflurane
Organism: Homo sapiens

Receptors in cell-cell communication lists:
- GABRA1 (Gamma-aminobutyric acid receptor subunit alpha-1): listed by MetaLinksDB; metabolite activation; score 800
- GLRA1 (Glycine receptor subunit alpha-1): listed by MetaLinksDB; metabolite activation; score 800
- GRIA1 (Glutamate receptor 1): listed by MetaLinksDB; metabolite inhibition; score 822
- KCNA1 (Potassium voltage-gated channel subfamily A member 1): listed by MetaLinksDB; metabolite inhibition; score 800; metabolite activation